A KEGG ortholog group

## Pathways
Two-component system (map02020)

## Functional classification
KEGG Orthology (KO) > Brite Hierarchies > Protein families: signaling and cellular processes > Two-component system
Two-component system > OmpR family > SasA-RpaAB (circadian timing mediating)

The ortholog described above: two-component system, OmpR family, response regulator RpaB
KEGG ortholog K11329
Symbol: rpaB

## Genes in model organisms
Synechocystis sp. PCC 6803: slr0947

## Cross-references
COG: COG0745
GO: 0000156

## References
Ashby MK and Mullineaux CW. Cyanobacterial ycf27 gene products regulate energy transfer from phycobilisomes to photosystems I and II. FEMS Microbiol Lett 181:253-60 (1999) doi:10.1111/j.1574-6968.1999.tb08852.x
